Organism: Legionella pneumophila subsp. pneumophila (strain Philadelphia 1 / ATCC 33152 / DSM 7513)

Member: 3-demethoxyubiquinol 3-hydroxylase, gene coq7 (lpg0028), UniProt Q5ZZI2, EC 1.14.99.60
  a 5-methoxy-2-methyl-3-(all-trans-polyprenyl)benzene-1,4-diol + AH2 + O2 = a 3-demethylubiquinol + A + H2O [RHEA:50908]
  Cofactors: Fe cation
  Location: Cell membrane; Peripheral membrane protein
  Evidence for the pathway: by sequence model
Member: 4-hydroxybenzoate octaprenyltransferase, gene ubiA (lpg1430), UniProt Q5ZVL0, EC 2.5.1.39
  all-trans-octaprenyl diphosphate + 4-hydroxybenzoate = 4-hydroxy-3-(all-trans-octaprenyl)benzoate + diphosphate [RHEA:27782]
  Cofactors: Mg(2+)
  Location: Cell inner membrane; Multi-pass membrane protein
  Function: Catalyzes the prenylation of para-hydroxybenzoate (PHB) with an all-trans polyprenyl group. Mediates the second step in the final reaction sequence of ubiquinone-8 (UQ-8) biosynthesis, which is the condensation of the polyisoprenoid side chain with PHB, generating the first membrane-bound Q intermediate 3-octaprenyl-4-hydroxybenzoate.
  Evidence for the pathway: by sequence model
Member: 3-octaprenyl-4-hydroxybenzoate carboxy-lyase, gene ubiD (lpg2933), UniProt Q5ZRE9, EC 4.1.1.98
  a 4-hydroxy-3-(all-trans-polyprenyl)benzoate + H(+) = a 2-(all-trans-polyprenyl)phenol + CO2 [RHEA:41680]
  Cofactors: prenylated FMN, Mn(2+)
  Location: Cell membrane; Peripheral membrane protein
  Evidence for the pathway: by sequence model
Member: Ubiquinone/menaquinone biosynthesis C-methyltransferase UbiE, gene ubiE (lpg2903), UniProt Q5ZRH9, EC 2.1.1.163, 2.1.1.201
  a 2-demethylmenaquinol + S-adenosyl-L-methionine = a menaquinol + S-adenosyl-L-homocysteine + H(+) [RHEA:42640]
  a 2-methoxy-6-(all-trans-polyprenyl)benzene-1,4-diol + S-adenosyl-L-methionine = a 5-methoxy-2-methyl-3-(all-trans-polyprenyl)benzene-1,4-diol + S-adenosyl-L-homocysteine + H(+) [RHEA:28286]
  Evidence for the pathway: by sequence model

Pathway: ubiquinone biosynthesis (cofactor biosynthesis) in Legionella pneumophila subsp. pneumophila (strain Philadelphia 1 / ATCC 33152 / DSM 7513).
